Data on one enzyme class from the literature (BRENDA) (part 5 of 11)
Reaction: isocitrate + NADP+ = 2-oxoglutarate + CO2 + NADPH + H+
Natural substrates and products in Saccharomyces cerevisiae: isocitrate + NADP+ -> 2-oxoglutarate + NADPH + H+ + CO2 [Plaut 1963, Lu 2010]; isocitrate + NADP+ -> 2-oxoglutarate + CO2 + NADPH + H+ (isozymes are compartment interchangeable for glutamate synthesis, although mitochondrial localization has a positive impact on this function during fermentative growth) [Contreras-Shannon 2004]; isocitrate + NADP+ -> 2-oxoglutarate + CO2 + NADPH + H+ [Anderson 2002]; D-isocitrate + NADP+ <=> 2-oxoglutarate + CO2 + NADPH (the reaction is reversible for isozyme IDP2) [Xu 2004]
Substrates and products in Saccharomyces cerevisiae: isocitrate + NADP+ <=> 2-oxoglutarate + CO2 + NADPH + H+ (reaction is reversible for isozymes IDP1 and IDP2) [Contreras-Shannon 2004]; D-isocitrate + NADP+ -> 2-oxoglutarate + CO2 + NADPH [Anderson 2002]; isocitrate + NADP+ -> 2-oxoglutarate + CO2 + NADPH + H+ [Lu 2008]
Cofactors in Saccharomyces cerevisiae: NADP+ (natural coenzyme) [Plaut 1963]; NADPH [Plaut 1963, Contreras-Shannon 2004, Xu 2004]; NADP+ [Contreras-Shannon 2004, Xu 2004]; NADP+ (specific for) [Lu 2010]
Metals and ions in Saccharomyces cerevisiae: Mg2+ [Contreras-Shannon 2004, Anderson 2002, Xu 2004]; Mg2+ (activates) [Lu 2010]
Activators (+) in Saccharomyces cerevisiae: isozyme IDP3 is inducible by fatty acids, isozyme IDP2 by non-fermentable carbon sources, expression of isozyme IDP1 is constitutive [Contreras-Shannon 2004]; glucose induces epression of isozyme IDP1, glycerol induces epression of isozymes IDP1 and IDP2, fatty acids induce epression of isozymes IDP1, IDP2, and IDP3 [Xu 2004]
Inhibitors (-) in Saccharomyces cerevisiae: activity is not affected by the nonspecific binding of the mitochondrial isozyme, not the cytosolic one, to 5'-untranslated regions of yeast mitochondrial mRNAs [Anderson 2002]
KM in Saccharomyces cerevisiae: 0.01 mM for NADPH (isozyme IDP1) [Contreras-Shannon 2004]; 0.02 mM for NADP+ (isozyme IDP2 and IDP3) [Contreras-Shannon 2004]; 0.03 mM for NADP+ (isozyme IDP1) [Contreras-Shannon 2004]; 0.03 mM for isocitrate (isozyme IDP1) [Contreras-Shannon 2004]; 0.04 mM for NADPH (isozyme IDP2) [Contreras-Shannon 2004]; 0.05 mM for isocitrate (isozyme IDP3) [Contreras-Shannon 2004]; 0.2 mM for 2-oxoglutarate (isozyme IDP2) [Contreras-Shannon 2004]; 0.22 mM for isocitrate (isozyme IDP2) [Contreras-Shannon 2004]; 1.92 mM for 2-oxoglutarate (isozyme IDP1) [Contreras-Shannon 2004]; kinetics of isozymes IDP1 and IDP2 [Xu 2004]; 0.01 mM for NADP+ (pH 7.5, isoenzyme IDP3) [Lu 2008]; 0.015 mM for isocitrate (pH 7.5, isoenzyme IDP3) [Lu 2008]; 0.02 mM for NADP+ (pH 7.5, isoenzyme IDP2) [Lu 2008]; 0.03 mM for NADP+ (pH 7.5, isoenzyme IDP1) [Lu 2008]; 0.03 mM for isocitrate (pH 7.5, isoenzyme IDP1) [Lu 2008]; 0.22 mM for isocitrate (pH 7.5, isoenzyme IDP2) [Lu 2008]
Specific activity in Saccharomyces cerevisiae: wild-type and diverse mutant strains [Contreras-Shannon 2004]
Function in Saccharomyces cerevisiae: physiological function (IDP3 provides the NADPH required for beta-oxidation of some fatty acids in the peroxisome) [Lu 2010]
Localisation in Saccharomyces cerevisiae: cytosol (isoyzme IDP2) [Contreras-Shannon 2004]; mitochondrion (isozyme IDP1) [Contreras-Shannon 2004, Xu 2004]; influence of subcellular localization on isozyme activities, overview [Contreras-Shannon 2004]; peroxisome (isozyme IDP3) [Contreras-Shannon 2004]; cytosol [Anderson 2002]; mitochondrion [Anderson 2002, Peng 2008]; cytosol (isozyme IDP2) [Xu 2004]; peroxisome (isoyzme IDP3) [Xu 2004]; mitochondrion (isoenzyme IDP1) [Lu 2008]; cytosol (IDP2 carrying a type I peroxisomal targeting sequence, IDP2+CKL, is only partially localized to peroxisomes, the enzyme is able to function either instead of peroxisomal IDP3 or as cytosolic IDP2) [Lu 2010]; mitochondrion (IDP1) [Lu 2010]; subcellular localization study of isozymes, overview [Lu 2010]; peroxisome (IDP3 contains a canonical type I peroxisomal targeting sequence, a carboxyl-terminal Cys-Lys-Leu tripeptide. IDP3 is normally strictly peroxisomal) [Lu 2010]
Variants in Saccharomyces cerevisiae: construction of IDP1, IDP2, and IDP3 disruption mutants, and of double and triple disruption mutants in haploid strain MMY011. Complementation study in disruption mutants expressing the full-length IDPA enzyme from Aspergillus nidulans, which behaves similar to the yeast IDP2 harboring a type I peroxisomal targeting sequence, PTS1, and occurs in cytosol and peroxisomes, subcellular localization study, overview. Expression of IDPA lacking the mitochondrial targeting sequence and containing a different PTS1 results in the same expression level and subcellular orientation [Lu 2010]
Subunits in Saccharomyces cerevisiae: x * 46381, isozyme IDP1, mass spectrometry, x * 46562, isozyme IDP2, mass spectrometry, x * 47856, isozyme IDP3, mass spectrometry [Xu 2004]
Molecular weight in Saccharomyces cerevisiae: 46381 Da (x * 46381, isozyme IDP1, mass spectrometry, x * 46562, isozyme IDP2, mass spectrometry, x * 47856, isozyme IDP3, mass spectrometry) [Xu 2004]; 46562 Da (x * 46381, isozyme IDP1, mass spectrometry, x * 46562, isozyme IDP2, mass spectrometry, x * 47856, isozyme IDP3, mass spectrometry) [Xu 2004]; 47856 Da (x * 46381, isozyme IDP1, mass spectrometry, x * 46562, isozyme IDP2, mass spectrometry, x * 47856, isozyme IDP3, mass spectrometry) [Xu 2004]
pH optimum in Saccharomyces cerevisiae: 7.8 (assay at) [Contreras-Shannon 2004, Anderson 2002]; 6.5 (assay at, reverse reaction) [Xu 2004]; 7.5 (isozyme IDP2, forward reaction) [Xu 2004]; 8 (isozyme IDP1, forward reaction) [Xu 2004]; 7.5 (isoenzyme IDP2) [Lu 2008]; 8 (isoenzyme IDP1) [Lu 2008]; 8.5 (isoenzyme IDP3) [Lu 2008]; 7.5 (IDP2) [Lu 2010]
pH range in Saccharomyces cerevisiae: 6-9.5 [Xu 2004]; 6.5-9 (pH 6.5: about 40% of maximal activity, pH 9.0: about 70% of maximal activity, isoenzyme IDP3) [Lu 2008]; 7-9 (pH 7.0: about 60% of maximal activity, pH 9.0: about 95% of maximal activity, isoenzyme IDP1) [Lu 2008]; 7-8 (pH 7.0: about 60% of maximal activity, pH 8.0: about 40% of maximal activity, isoenzyme IDP2) [Lu 2008]
pI in Saccharomyces cerevisiae: 5.5 (isozyme IDP2) [Xu 2004]; 8.5 (isozyme IDP1) [Xu 2004]; 10 (isozyme IDP3) [Xu 2004]; 6.5 (IDP2, isoelectric focusing) [Lu 2010]; 8.2 (IDP1, isoelectric focusing) [Lu 2010]; 8.9 (IDP3, isoelectric focusing) [Lu 2010]
Oxidation stability in Saccharomyces cerevisiae: isozyme IDP3 shows highest defense against endogeneous oxidative stress [Contreras-Shannon 2004]
Crystal structure in Saccharomyces cerevisiae: crystal structures of Saccharomyces cerevesiae mitochondrial NADP-IDH Idp1p in binary complexes with coenzyme NADP+, or substrate isocitrate, or product 2-oxoglutarate, and in a quaternary complex with NADPH, 2-oxoglutarate, and Ca2+, which represent different enzymatic states during the catalytic reaction. Crystallization is carried out at 20°C using the hanging-drop vapor diffusion method [Peng 2008]
Cloning in Saccharomyces cerevisiae: exchange of promotors and altering of organellar targeting for expression of isozymes IDO2 and IDO3 in mitochondria, and of isozymes IDP1 and IDP3 in the cytosol, functional complementation studies using mutant strains [Contreras-Shannon 2004]; expression of isozyme IDP1 and IDP2 as His-tagged enzymes in a disruption mutant [Xu 2004]
Purification in Saccharomyces cerevisiae: recombinant His-tagged isozymes IDP1 and IDP2 by nickel affinity chromatography [Xu 2004]
Natural substrates and products in Pisum sativum: isocitrate + NADP+ -> 2-oxoglutarate + NADPH + H+ + CO2 [Ni 1987]; isocitrate + NADP+ <=> 2-oxoglutarate + CO2 + NADPH + H+ (the cytosolic isozyme supplies 2-oxoglutarate for the photorespiratory ammonia fixation, pyridine nucleotide contents in mitochondria and cytosol, regulation, overview) [Igamberdiev 2003]; isocitrate + NADP+ -> 2-oxoglutarate + CO2 + NADPH + H+ [Pinheiro de Carvalho 2003]; isocitrate + NADP+ -> 2-oxoglutarate + CO2 + NADPH + H+ (the enzyme could have a protective antioxidant role against certain environmental stresses in plants) [Leterrier 2007]
Substrates and products in Pisum sativum: isocitrate + NADP+ <=> 2-oxoglutarate + CO2 + NADPH + H+ [Igamberdiev 2003]; (2R,3S)-isocitrate + NADP+ -> 2-oxoglutarate + CO2 + NADPH [Corpas 1999, Leterrier 2007]
Cofactors in Pisum sativum: NADP+ [Ni 1987, Corpas 1999]; no activity with NAD+ and NADH [Igamberdiev 2003]; NADP+ (absolutely specific for, forward reaction) [Igamberdiev 2003]; NADPH (absolutely specific for, reverse reaction) [Igamberdiev 2003]; NADP+ (specific for) [Pinheiro de Carvalho 2003]
Metals and ions in Pisum sativum: Mg2+ (absolute requirement for divalent cations) [Ni 1987]; Mn2+ (absolute requirement for divalent cations) [Ni 1987]
Activators (+) in Pisum sativum: the mitochondrial isozyme is light-inducible, while the cytosolic one is not [Igamberdiev 2003]; glutamate [Pinheiro de Carvalho 2003]; enzyme is not affected by gamma-aminobutyric acid and succinate [Pinheiro de Carvalho 2003]; succinic acid [Pinheiro de Carvalho 2003]; paraquat (administration at 0.01 mM to roots results in remarkable induction of enzyme gene expression and dramatic increase of gene activity) [Marino 2006]
Inhibitors (-) in Pisum sativum: 2-oxoglutarate [Igamberdiev 2003]; isocitrate (reverse reaction) [Igamberdiev 2003]; poor inhibition of the forward reaction by 2-oxoglutarate, no inhibition by CO2 [Igamberdiev 2003]; NADH (noncompetitive) [Igamberdiev 2003]; NADP+ (reverse reaction) [Igamberdiev 2003]; NADPH (forward reaction) [Igamberdiev 2003]; enzyme is not affected by gamma-aminobutyric acid and succinate [Pinheiro de Carvalho 2003]
Ki in Pisum sativum: 0.005 mM for NADPH (mitochondrial isozyme, forward reaction, pH 8.0) [Igamberdiev 2003]; 0.005 mM for isocitrate (mitochondrial isozyme, reverse reaction, pH 7.0) [Igamberdiev 2003]; 0.006 mM for NADP+ (mitochondrial isozyme, reverse reaction, pH 7.0) [Igamberdiev 2003]; 0.007 mM for NADPH (cytosolic isozyme, forward reaction, pH 8.0) [Igamberdiev 2003]; 0.012 mM for isocitrate (cytosolic isozyme, reverse reaction, pH 7.0) [Igamberdiev 2003]; 0.021 mM for NADP+ (cytosolic isozyme, reverse reaction, pH 7.0) [Igamberdiev 2003]; 0.06 mM for NADH (mitochondrial isozyme, forward reaction, pH 8.0) [Igamberdiev 2003]; 0.08 mM for NADH (cytosolic isozyme, forward reaction, pH 8.0) [Igamberdiev 2003]; 1 mM for 2-oxoglutarate (above, cytosolic isozyme, forward reaction, pH 8.0) [Igamberdiev 2003]; 1 mM for 2-oxoglutarate (above, mitochondrial isozyme, forward reaction, pH 8.0) [Igamberdiev 2003]
KM in Pisum sativum: 0.01 mM for NADP+ [Ni 1987]; 0.003 mM for NADP+ (mitochondrial isozyme, forward reaction, pH 8.0) [Igamberdiev 2003]; 0.004 mM for NADP+ (cytosolic isozyme, forward reaction, pH 8.0) [Igamberdiev 2003]; 0.004 mM for isocitrate (mitochondrial isozyme, forward reaction, pH 8.0) [Igamberdiev 2003]; 0.006 mM for isocitrate (cytosolic isozyme, forward reaction, pH 8.0) [Igamberdiev 2003]; 0.009 mM for NADPH (mitochondrial isozyme, reverse reaction, pH 7.0) [Igamberdiev 2003]; 0.017 mM for 2-oxoglutarate (mitochondrial isozyme, reverse reaction, pH 7.0) [Igamberdiev 2003]; 0.024 mM for NADPH (cytosolic isozyme, reverse reaction, pH 7.0) [Igamberdiev 2003]; 0.026 mM for 2-oxoglutarate (cytosolic isozyme, reverse reaction, pH 7.0) [Igamberdiev 2003]; 0.2 mM for CO2 (mitochondrial isozyme, reverse reaction, pH 7.0) [Igamberdiev 2003]; 1.6 mM for CO2 (cytosolic isozyme, reverse reaction, pH 7.0) [Igamberdiev 2003]; 0.019 mM for (2R,3S)-isocitrate (pH 7.6, 25°C, peroxisomes from senecent leaves) [Corpas 1999]; 0.202 mM for (2R,3S)-isocitrate (pH 7.6, 25°C, peroxisomes from young leaves) [Corpas 1999]
Specific activity in Pisum sativum: 0.038 µmol/min/mg (mitochondria from etiolated leaves, forward reaction at pH 7.5) [Igamberdiev 2003]; 0.072 µmol/min/mg (mitochondria from green leaves, forward reaction at pH 7.5) [Igamberdiev 2003]; 27.2 µmol/min/mg (purified enzyme) [Pinheiro de Carvalho 2003]
Localisation in Pisum sativum: cytosol [Ni 1987, Igamberdiev 2003, Pinheiro de Carvalho 2003, Leterrier 2007]; mitochondrion (light-inducible isozyme) [Igamberdiev 2003]; peroxisomal matrix [Corpas 1999]
Source tissue in Pisum sativum: leaf [Ni 1987, Pinheiro de Carvalho 2003, Leterrier 2007]; leaf (green and etiolated) [Igamberdiev 2003]; leaf (young and senescent) [Corpas 1999]; root [Marino 2006]; root nodule (a remarkable induction of ICDH gene expression and a dramatic increase of the ICDH activity is observed during the paraquat treatment. ICDH has a key role in NADPH recycling under oxidative stress conditions in pea root nodules) [Marino 2006]
Subunits in Pisum sativum: x * 46000, SDS-PAGE [Corpas 1999]
Molecular weight in Pisum sativum: 90000 Da (gel filtration) [Ni 1987]; 46000 Da (x * 46000, SDS-PAGE) [Corpas 1999]
pH optimum in Pisum sativum: 7.5-9.5 [Ni 1987]; 6.3-6.5 (reverse reaction, cytosolic isozyme) [Igamberdiev 2003]; 6.8-7 (reverse reaction, mitochondrial isozyme) [Igamberdiev 2003]; 8-9 (forward reaction, cytosolic and mitochondrial isozymes) [Igamberdiev 2003]
pH range in Pisum sativum: 6.5-10 [Ni 1987]
Temperature optimum in Pisum sativum: 25 °C (assay at) [Pinheiro de Carvalho 2003]
pI in Pisum sativum: 5.2 (isoelectric focusing, isoenzyme ICDH-4) [Corpas 1999]; 5.4 (isoelectric focusing, isoenzyme ICDH-3) [Corpas 1999]; 5.6 (isoelectric focusing, isoenzyme ICDH-2) [Corpas 1999]; 6 (isoelectric focusing, isoenzyme ICDH-1) [Corpas 1999]
Storage in Pisum sativum: -80°C, partially purified cytosolic and mitochondrial isozymes, several months, stable [Igamberdiev 2003]
Purification in Pisum sativum: cytosolic and mitochondrial isozymes [Igamberdiev 2003]
Natural substrates and products in Acinetobacter baumannii: isocitrate + NADP+ -> 2-oxoglutarate + CO2 + NADPH + H+ [Song 2021]; isocitrate + NADP+ -> 2-oxoglutarate + CO2 + NADPH + H+ (overall reaction) [Song 2021]
Substrates and products in Acinetobacter baumannii: the enzyme is a substrate for Escherichia coli isocitrate dehydrogenase kinase/phosphatase [Song 2021]
Cofactors in Acinetobacter baumannii: NADP+ (dependent on) [Song 2021]; NADP+ (NADP+-dependent enzyme) [Song 2021]
Metals and ions in Acinetobacter baumannii: Mg2+ (activates) [Song 2021]; Mn2+ (activates) [Song 2021]
KM in Acinetobacter baumannii: 0.0181 mM for NADP+ (in the presence of Mg2+, pH and temperature not specified in the publication) [Song 2021]; 0.0181 mM for NADP+ (pH 8.0, 25°C, in presence of Mg2+, wild-type enzyme) [Song 2021]; 0.0223 mM for NADP+ (pH 8.0, 25°C, in presence of Mg2+, mutant enzyme S22H) [Song 2021]; 0.0261 mM for NADP+ (pH 8.0, 25°C, in presence of Mg2+, mutant enzyme S22A) [Song 2021]; 0.0289 mM for NADP+ (pH 8.0, 25°C, in presence of Mg2+, mutant enzyme S22E) [Song 2021]; 0.0466 mM for NADP+ (in the presence of Mn2+, pH and temperature not specified in the publication) [Song 2021]; 0.0466 mM for NADP+ (pH 8.0, 25°C, in presence of Mn2+, wild-type enzyme) [Song 2021]; 0.0505 mM for isocitrate (in the presence of Mn2+, pH and temperature not specified in the publication) [Song 2021]; 0.0505 mM for isocitrate (pH 8.0, 25°C, in presence of Mn2+, wild-type enzyme) [Song 2021]; 0.0654 mM for isocitrate (in the presence of Mg2+, pH and temperature not specified in the publication) [Song 2021]; 0.0654 mM for isocitrate (pH 8.0, 25°C, in presence of Mg2+, wild-type enzyme) [Song 2021]; 0.0879 mM for NADP+ (pH 8.0, 25°C, in presence of Mg2+, mutant enzyme S113T) [Song 2021]; 0.1043 mM for isocitrate (pH 8.0, 25°C, in presence of Mg2+, mutant enzyme S22A) [Song 2021]; 0.1169 mM for isocitrate (pH 8.0, 25°C, in presence of Mg2+, mutant enzyme S22H) [Song 2021]; 0.1221 mM for NADP+ (pH 8.0, 25°C, in presence of Mg2+, mutant enzyme S113A) [Song 2021]; 0.1414 mM for isocitrate (pH 8.0, 25°C, in presence of Mg2+, mutant enzyme S22E) [Song 2021]; 0.2447 mM for isocitrate (pH 8.0, 25°C, in presence of Mg2+, mutant enzyme S113T) [Song 2021]; 0.3276 mM for isocitrate (pH 8.0, 25°C, in presence of Mg2+, mutant enzyme S113A) [Song 2021]; 0.8546 mM for NADP+ (pH 8.0, 25°C, in presence of Mg2+, mutant enzyme S113G) [Song 2021]; 2.525 mM for isocitrate (pH 8.0, 25°C, in presence of Mg2+, mutant enzyme S113G) [Song 2021]
kcat in Acinetobacter baumannii: 2 s-1 for NADP+ (pH 8.0, 25°C, in presence of Mg2+, mutant enzyme S113A) [Song 2021]; 2.1 s-1 for isocitrate (pH 8.0, 25°C, in presence of Mg2+, mutant enzyme S113A) [Song 2021]; 2.9 s-1 for NADP+ (pH 8.0, 25°C, in presence of Mg2+, mutant enzyme S113T) [Song 2021]; 3-6 s-1 for isocitrate (pH 8.0, 25°C, in presence of Mg2+, mutant enzyme S22E) [Song 2021]; 3.2 s-1 for isocitrate (pH 8.0, 25°C, in presence of Mg2+, mutant enzyme S113T) [Song 2021]; 3.4 s-1 for NADP+ (pH 8.0, 25°C, in presence of Mg2+, mutant enzyme S113G) [Song 2021]; 4 s-1 for isocitrate (pH 8.0, 25°C, in presence of Mg2+, mutant enzyme S113G) [Song 2021]; 28.5 s-1 for NADP+ (pH 8.0, 25°C, in presence of Mg2+, mutant enzyme S22A) [Song 2021]; 29.2 s-1 for NADP+ (pH 8.0, 25°C, in presence of Mg2+, mutant enzyme S22H) [Song 2021]; 29.8 s-1 for NADP+ (pH 8.0, 25°C, in presence of Mg2+, wild-type enzyme) [Song 2021]; 30.3 s-1 for NADP+ (pH 8.0, 25°C, in presence of Mg2+, mutant enzyme S22E) [Song 2021]; 31.3 s-1 for isocitrate (pH 8.0, 25°C, in presence of Mg2+, mutant enzyme S22A) [Song 2021]; 33.4 s-1 for isocitrate (pH 8.0, 25°C, in presence of Mg2+, wild-type enzyme) [Song 2021]; 37 s-1 for isocitrate (pH 8.0, 25°C, in presence of Mg2+, mutant enzyme S22H) [Song 2021]; 50.4 s-1 for isocitrate (pH 8.0, 25°C, in presence of Mn2+, wild-type enzyme) [Song 2021]; 60.1 s-1 for NADP+ (pH 8.0, 25°C, in presence of Mn2+, wild-type enzyme) [Song 2021]
kcat/KM in Acinetobacter baumannii: 1 mM-1 s-1 for NADP+ (pH 8.0, 25°C, in presence of Mg2+, mutant enzyme S22E) [Song 2021]; 1.1 mM-1 s-1 for NADP+ (pH 8.0, 25°C, in presence of Mg2+, mutant enzyme S22A) [Song 2021]; 1.3 mM-1 s-1 for NADP+ (pH 8.0, 25°C, in presence of Mg2+, mutant enzyme S22H) [Song 2021]; 2 mM-1 s-1 for isocitrate (pH 8.0, 25°C, in presence of Mg2+, mutant enzyme S113G) [Song 2021]; 4 mM-1 s-1 for NADP+ (pH 8.0, 25°C, in presence of Mg2+, mutant enzyme S113G) [Song 2021]; 6 mM-1 s-1 for isocitrate (pH 8.0, 25°C, in presence of Mg2+, mutant enzyme S113A) [Song 2021]; 13 mM-1 s-1 for isocitrate (pH 8.0, 25°C, in presence of Mg2+, mutant enzyme S113T) [Song 2021]; 16 mM-1 s-1 for NADP+ (pH 8.0, 25°C, in presence of Mg2+, mutant enzyme S113A) [Song 2021]; 33 mM-1 s-1 for NADP+ (pH 8.0, 25°C, in presence of Mg2+, mutant enzyme S113T) [Song 2021]; 250 mM-1 s-1 for isocitrate (pH 8.0, 25°C, in presence of Mg2+, mutant enzyme S22E) [Song 2021]; 300 mM-1 s-1 for isocitrate (pH 8.0, 25°C, in presence of Mg2+, mutant enzyme S22A) [Song 2021]; 320 mM-1 s-1 for isocitrate (pH 8.0, 25°C, in presence of Mg2+, mutant enzyme S22H) [Song 2021]; 500 mM-1 s-1 for isocitrate (pH 8.0, 25°C, in presence of Mg2+, wild-type enzyme) [Song 2021]; 1000 mM-1 s-1 for isocitrate (pH 8.0, 25°C, in presence of Mn2+, wild-type enzyme) [Song 2021]; 1300 mM-1 s-1 for NADP+ (pH 8.0, 25°C, in presence of Mn2+, wild-type enzyme) [Song 2021]; 1700 mM-1 s-1 for NADP+ (pH 8.0, 25°C, in presence of Mg2+, wild-type enzyme) [Song 2021]
Post-translational modification in Acinetobacter baumannii: phosphoprotein (the enzyme is phosphorylated at Ser113 by Escherichia coli isocitrate dehydrogenase kinase/phosphatase) [Song 2021]
Variants in Acinetobacter baumannii: S113A (mutant enzyme with remarkably reduced enzymatic activity) [Song 2021]; S113A (the mutation remarkably reduces the enzymatic activity) [Song 2021]; S113D (the mutant lacks almost all enzymatic activity) [Song 2021]; S113D (the phosphorylation-mimicking mutant lacks almost all enzymatic activity) [Song 2021]; S113E (the mutant lacks almost all enzymatic activity) [Song 2021]; S113E (the phosphorylation-mimicking mutant lacks almost all enzymatic activity) [Song 2021]; S113G (mutant enzyme with remarkably reduced enzymatic activity) [Song 2021]; S113G (the mutation remarkably reduces the enzymatic activity) [Song 2021]; S113T (mutant enzyme with remarkably reduced enzymatic activity) [Song 2021]; S113T (the mutation remarkably reduces the enzymatic activity) [Song 2021]; S113Y (mutant enzyme with remarkably reduced enzymatic activity) [Song 2021]; S113Y (the mutation remarkably reduces the enzymatic activity) [Song 2021]
Subunits in Acinetobacter baumannii: homodimer (2 * 45000, SDS-PAGE) [Song 2021]; homodimer (2 * 83500, SDS-PAGE) [Song 2021]
Molecular weight in Acinetobacter baumannii: 83500 Da (gel filtration) [Song 2021]
Stability in Acinetobacter baumannii: the activity of the enzyme treated with Escherichia coli isocitrate dehydrogenase kinase/phosphatase immediately decreases by 80% within 9 min [Song 2021]
Cloning in Acinetobacter baumannii: expressipon in Escherichia coli [Song 2021]
Natural substrates and products in Microcystis aeruginosa: DL-isocitrate + NADP+ -> 2-oxoglutarate + CO2 + NADPH + H+ [Jin 2013]; DL-isocitrate + NADP+ <=> 2-oxoglutarate + CO2 + NADPH + H+ [Jin 2013]
Cofactors in Microcystis aeruginosa: NADP+ (purified recombinant MaIDH is completely specific with NADP+, and no NAD+-dependent activity is detectable) [Jin 2013]; NADP+ (the enzyme is completely NADP+-dependent and no NAD+-linked activity is detectable) [Jin 2013]; NADPH [Jin 2013]
Metals and ions in Microcystis aeruginosa: Ca2+ (activates poorly, 2.48% activity compared to Mn2+) [Jin 2013]; Co2+ (activates, 10.22% activity compared to Mn2+) [Jin 2013]; K+ (activates slightly, 10.18% activity compared to Mn2+) [Jin 2013]; Li+ (activates slightly, 12.63% activity compared to Mn2+) [Jin 2013]; Mg2+ (can partially substitute for Mn2+) [Jin 2013]; Mg2+ (activates, 72.45% activity compared to Mn2+) [Jin 2013]; Mn2+ (required) [Jin 2013]; Mn2+ (activates, required, best divalent cation) [Jin 2013]; the enzyme is completely divalent cation dependent. As compared with Mn2+, MaIDH shows about 2.5times and 4times higher affinities (1/Km) to NADP+ and DL-isocitrate with Mg2+, Cu2+ does not activate the enzyme at all [Jin 2013]; Na+ (activates slightly, 10.70% activity compared to Mn2+) [Jin 2013]; Ni2+ (activates poorly, 1.40% activity compared to Mn2+) [Jin 2013]; Rb+ (activates slightly, 20.67% activity compared to Mn2+) [Jin 2013]; Zn2+ (activates poorly, 4.23% activity compared to Mn2+) [Jin 2013]
Inhibitors (-) in Microcystis aeruginosa: Ca2+ [Jin 2013]; Co2+ [Jin 2013]; Cu2+ (complete inhibition) [Jin 2013]; K+ (slight inhibition) [Jin 2013]; Li+ (slight inhibition) [Jin 2013]; Na+ (slight inhibition) [Jin 2013]; Ni2+ [Jin 2013]; Rb+ (slight inhibition) [Jin 2013]; Zn2+ (strong inhibition) [Jin 2013]
KM in Microcystis aeruginosa: kinetic analysis [Jin 2013]; 0.0322 mM for NADP+ (with Mg2+, pH 7.5, 37°C) [Jin 2013]; 0.0324 mM for NADP+ (with Mg2+, pH 7.5, 50°C) [Jin 2013]; 0.0326 mM for DL-isocitrate (with Mg2+, pH 7.5, 50°C) [Jin 2013]; 0.0326 mM for DL-isocitrate (with Mg2+, pH 7.5, 37°C) [Jin 2013]; 0.0717 mM for NADP+ (with Mn2+, pH 7.5, 50°C) [Jin 2013]; 0.0797 mM for NADP+ (with Mn2+, pH 7.5, 37°C) [Jin 2013]; 0.1243 mM for DL-isocitrate (with Mn2+, pH 7.5, 50°C) [Jin 2013]; 0.1243 mM for DL-isocitrate (with Mn2+, pH 7.5, 37°C) [Jin 2013]
kcat in Microcystis aeruginosa: 10.29 s-1 for DL-isocitrate (with Mg2+, pH 7.5, 50°C) [Jin 2013]; 10.92 s-1 for DL-isocitrate (with Mg2+, pH 7.5, 37°C) [Jin 2013]; 25.36 s-1 for NADP+ (with Mg2+, pH 7.5, 50°C) [Jin 2013]; 25.36 s-1 for NADP+ (with Mg2+, pH 7.5, 37°C) [Jin 2013]; 43.21 s-1 for DL-isocitrate (with Mn2+, pH 7.5, 50°C) [Jin 2013]; 43.21 s-1 for DL-isocitrate (with Mn2+, pH 7.5, 37°C) [Jin 2013]; 48.88 s-1 for NADP+ (with Mn2+, pH 7.5, 50°C) [Jin 2013]; 48.88 s-1 for NADP+ (with Mn2+, pH 7.5, 37°C) [Jin 2013]
kcat/KM in Microcystis aeruginosa: 0.00335 mM-1 s-1 for DL-isocitrate (with Mg2+, pH 7.5, 50°C) [Jin 2013]; 0.00348 mM-1 s-1 for DL-isocitrate (with Mn2+, pH 7.5, 50°C) [Jin 2013]; 0.00613 mM-1 s-1 for NADP+ (with Mn2+, pH 7.5, 50°C) [Jin 2013]; 0.00787 mM-1 s-1 for NADP+ (with Mg2+, pH 7.5, 50°C) [Jin 2013]; 335 mM-1 s-1 for DL-isocitrate (with Mg2+, pH 7.5, 37°C) [Jin 2013]; 348 mM-1 s-1 for DL-isocitrate (with Mn2+, pH 7.5, 37°C) [Jin 2013]; 613 mM-1 s-1 for NADP+ (with Mn2+, pH 7.5, 37°C) [Jin 2013]; 787 mM-1 s-1 for NADP+ (with Mg2+, pH 7.5, 37°C) [Jin 2013]
Function in Microcystis aeruginosa: physiological function (isocitrate dehydrogenase of Microcystis aeruginosa plays important roles in energy and biosynthesis metabolisms and its catalytic product 2-oxoglutarate provides the carbon skeleton for ammonium assimilation and also constitutes a signaling molecule of nitrogen starvation in cyanobacteria) [Jin 2013]
Subunits in Microcystis aeruginosa: homodimer (2 * 52600) [Jin 2013]; homodimer (2 * 52600, SDS-PAGE) [Jin 2013]
Molecular weight in Microcystis aeruginosa: 52600 Da [Jin 2013]; 52600 Da (2 * 52600) [Jin 2013]; 105000 Da (gel filtration) [Jin 2013]
pH optimum in Microcystis aeruginosa: 7.5 (with Mn2+ or Mg2+) [Jin 2013]; 7.5 (the recombinant MaIDH has a broader pH optimum from pH 6.5 to pH 8.5) [Jin 2013]
pH range in Microcystis aeruginosa: 5.5-9.5 (activity range) [Jin 2013]
Temperature optimum in Microcystis aeruginosa: 45 °C (with Mg2+) [Jin 2013]; 45 °C (with Mn2+) [Jin 2013]; 50 °C (with Mg2+) [Jin 2013]; 50 °C (with Mn2+) [Jin 2013]
Temperature range in Microcystis aeruginosa: 25-60 °C (activity range) [Jin 2013]
Thermal stability in Microcystis aeruginosa: 30 °C (purified recombinant enzyme, 20 min, stable) [Jin 2013]; 40 °C (purified recombinant enzyme, 20 min, loss of 50% of enzyme activity, with Mg2+) [Jin 2013]; 45 °C (purified recombinant enzyme, 20 min, loss of 50% of enzyme activity, with Mn2+) [Jin 2013]; 45 °C (purified enzyme, 20 min, 50% loss of enzyme activity) [Jin 2013]
Cloning in Microcystis aeruginosa: gene icd, sequence comparisons, expression of His6-tagged in Escherichia coli strain Rosetta (DE3) [Jin 2013]; gene icd, sequence comparisons, recombinant expression of His6-tagged enzyme in Escherichia coli strain Rosetta (DE3) [Jin 2013]
Purification in Microcystis aeruginosa: recombinant His6-tagged enzyme from Escherichia coli strain Rosetta (DE3) by metal affinity chromatography [Jin 2013]

Enzyme: EC 1.1.1.42: isocitrate dehydrogenase (NADP+).
Names used in Rattus norvegicus: ICD [Haraguchi 2003, Batinic-Haberle 2008]; NADP-dependent isocitrate dehydrogenase [Haraguchi 2003, Minich 2003]; cICDH [Minich 2003]; ICDH [Minich 2003]; mICDH [Minich 2003]; NADP-ICDH [Popova 2006]; NADP-isocitrate dehydrogenase [Popova 2006]; NADP+-dependent isocitrate dehydrogenase [Batinic-Haberle 2008, Lee 2014]; IDPm [Lee 2014]
Protein in Saccharomyces cerevisiae: studied in [Plaut 1963, Lu 2010]; 3 isozymes: mitochondrial IDP1, cytosolic IDP2, peroxisomal IDP3 [Contreras-Shannon 2004]; cytosolic isozyme IDP1, and mitochondrial isozyme IDP2 [Anderson 2002]; 1 cytosolic, 1 peroxisomal, and 1 mitochondrial isozyme [Xu 2004]; IDP1 (P21954), IDP2 (P41939) [Lu 2008]; IDP1 (P21954) [Peng 2008]
Names used in Saccharomyces cerevisiae: NADP+-specific isocitrate dehydrogenase [Contreras-Shannon 2004, Anderson 2002, Lu 2008, Lu 2010]; IDP [Anderson 2002, Xu 2004]; NADP-dependent isocitrate dehydrogenase [Xu 2004, Peng 2008]; IDP1 [Lu 2008]; IDP2 [Lu 2008]; IDP3 [Lu 2008, Lu 2010]; NADP-IDH Idp1p [Peng 2008]
Protein in Pisum sativum: studied in [Ni 1987, Pinheiro de Carvalho 2003]; cv. 294 040 Märgärt Kelvedon Wonder, one cytosolic and one mitochondrial isozyme [Igamberdiev 2003]; L. cv. Lincoln [Corpas 1999]; Q6R6M7 [Marino 2006]; Q6R6M7 (L. cv. Lincoln) [Leterrier 2007]
Names used in Pisum sativum: NADP-dependent isocitrate dehydrogenase [Igamberdiev 2003]; NADP-ICDH [Igamberdiev 2003, Pinheiro de Carvalho 2003, Corpas 1999, Leterrier 2007]; NADP-specific isocitrate dehydrogenase [Pinheiro de Carvalho 2003]; perICDH [Corpas 1999]; ICDH [Marino 2006]; NADP+-dependent isocitrate dehydrogenase [Marino 2006]; NADP-isocitrate dehydrogenase [Leterrier 2007]
Protein in Acinetobacter baumannii: V5VCI0 [Song 2021]
Names used in Acinetobacter baumannii: AbIDH1 [Song 2021]; IDH1 [Song 2021]; isocitrate dehydrogenase 1 [Song 2021]
Protein in Microcystis aeruginosa: A8YGS2 [Jin 2013]
Names used in Microcystis aeruginosa: ICD [Jin 2013]; NADP+-dependent IDH [Jin 2013]; NADP+-dependent isocitrate dehydrogenase [Jin 2013]

References:
[Plaut 1963] Plaut, G.W.E. Isocitrate dehydrogenase (1963), The Enzymes, 2nd Ed. (Boyer, P. D. , Lardy, H. , Myrbäck, K. , eds. ), 7, 105-126.
[Ni 1987] Ni, W.; Robertson, E.F.; Reeves, H.C. Purification and characterization of cytosolic NADP specific isocitrate dehydrogenase from Pisum sativum (1987), Plant Physiol., 83, 785-788.
[Contreras-Shannon 2004] Contreras-Shannon, V.; McAlister-Henn, L. Influence of compartmental localization on the function of yeast NADP+-specific isocitrate dehydrogenases (2004), Arch. Biochem. Biophys., 423, 235-246.
[Anderson 2002] Anderson, S.L.; Schirf, V.; McAlister-Henn, L. Effect of AMP on mRNA binding by yeast NAD+-specific isocitrate dehydrogenase (2002), Biochemistry, 41, 7065-7073.
[Igamberdiev 2003] Igamberdiev, A.U.; Gardestrom, P. Regulation of NAD- and NADP-dependent isocitrate dehydrogenases by reduction levels of pyridine nucleotides in mitochondria and cytosol of pea leaves (2003), Biochim. Biophys. Acta, 1606, 117-125.
[Pinheiro de Carvalho 2003] Pinheiro de Carvalho, M.A.A.; Popova, T.N.; Dos Santos, T.M.M.; Zherebtsov, N.A. Effect of metabolites of gamma-aminobutyric shunt on activities of NAD- and NADP-isocitrate dehydrogenases and aconitate hydratase from higher plants (2003), Biol. Bull., 30, 236-242.
[Xu 2004] Xu, X.; Zhao, J.; Xu, Z.; Peng, B.; Huang, Q.; Arnold, E.; Ding, J. Structures of human cytosolic NADP-dependent isocitrate dehydrogenase reveal a novel self-regulatory mechanism of activity (2004), J. Biol. Chem., 279, 33946-33957.
[Haraguchi 2003] Haraguchi, C.M.; Mabuchi, T.; Yokota, S. Localization of a mitochondrial type of NADP-dependent isocitrate dehydrogenase in kidney and heart of rat: an immunocytochemical and biochemical study (2003), J. Histochem. Cytochem., 51, 215-226.
[Minich 2003] Minich, T.; Yokota, S.; Dringen, R. Cytosolic and mitochondrial isoforms of NADP+-dependent isocitrate dehydrogenases are expressed in cultured rat neurons, astrocytes, oligodendrocytes and microglial cells (2003), J. Neurochem., 86, 605-614.
[Corpas 1999] Corpas, F.J.; Barroso, J.B.; Sandalio, L.M.; Palma, J.M.; Lupianez, J.A.; del Rio, L.A. Peroxisomal NADP-dependent isocitrate dehydrogenase. Characterization and activity regulation during natural senescence (1999), Plant Physiol., 121, 921-928.
[Popova 2006] Popova, T.; Carvalho, M.A.; Matasova, L.; Medvedeva, L. Regulation of mitochondrial NADP-isocitrate dehydrogenase in rat heart during ischemia (2006), Mol. Cell. Biochem., 294, 97-105.
[Marino 2006] Marino, D.; Gonzalez, E.M.; Frendo, P.; Puppo, A.; Arrese-Igor, C. NADPH recycling systems in oxidative stressed pea nodules: a key role for the NADP(+)-dependent isocitrate dehydrogenase (2006), Planta, 225, 413-421.
[Lu 2008] Lu, Q.; Minard, K.I.; McAlister-Henn, L. Dual compartmental localization and function of mammalian NADP+-specific isocitrate dehydrogenase in yeast (2008), Arch. Biochem. Biophys., 472, 17-25.
[Leterrier 2007] Leterrier, M.; Del Rio, L.A.; Corpas, F.J. Cytosolic NADP-isocitrate dehydrogenase of pea plants: genomic clone characterization and functional analysis under abiotic stress conditions (2007), Free Radic. Res., 41, 191-199.
[Peng 2008] Peng, Y.; Zhong, C.; Huang, W.; Ding, J. Structural studies of Saccharomyces cerevesiae mitochondrial NADP-dependent isocitrate dehydrogenase in different enzymatic states reveal substantial conformational changes during the catalytic reaction (2008), Protein Sci., 17, 1542-1554.
[Batinic-Haberle 2008] Batinic-Haberle, I.; Benov, L.T. An SOD mimic protects NADP+-dependent isocitrate dehydrogenase against oxidative inactivation (2008), Free Radic. Res., 42, 618-624.
[Lu 2010] Lu, Q.; McAlister-Henn, L. Peroxisomal localization and function of NADP+-specific isocitrate dehydrogenases in yeast (2010), Arch. Biochem. Biophys., 493, 125-134.
[Jin 2013] Jin, M.M.; Wang, P.; Li, X.; Zhao, X.Y.; Xu, L.; Song, P.; Zhu, G.P. Biochemical characterization of NADP+-dependent isocitrate dehydrogenase from Microcystis aeruginosa PCC7806 (2013), Mol. Biol. Rep., 40, 2995-3002.
[Lee 2014] Lee, J.H.; Park, J.W. Attenuated mitochondrial NADP+-dependent isocitrate dehydrogenase activity induces apoptosis and hypertrophy of H9c2 cardiomyocytes (2014), Biochimie, 99, 110-118.
[Song 2021] Song, P.; Wang, M.; Zheng, Q.; Wang, P.; Zhu, G. Isocitrate dehydrogenase 1 from Acinetobacter baummanii (AbIDH1) enzymatic characterization and its regulation by phosphorylation (2021), Biochimie, 181, 77-85 .